CSF3R (colony stimulating factor 3 receptor (granulocyte))
Signalling relations curated in SPIKE. Organism: Homo sapiens.

Member of: Cytokine receptors (family)
Upstream: SOCS3 activates (+) CSF3R by dephosphorylation [Murray 2007, PMID 17312100]
Upstream: CSF3 activates (+) CSF3R by physical interaction [Rosmarin 2005, PMID 15676205]
Upstream: CEBPA activates (+) CSF3R by transcription regulation [Rosmarin 2005, PMID 15676205]
Upstream: SPI1 regulates (effect not stated) CSF3R by transcription regulation [Smith 1996, PMID 8695841]
Interacts with: UBC (IP) [PMID 17363902]